Organism: Homo sapiens
Source: CORUM
Cell line: Sf9 cells
Purification: coimmunoprecipitation
Reference: PMID 25733868

Subunits (3):
- GNAS (GNAS complex locus): Guanine nucleotide-binding protein G(s) subunit alpha isoforms short
- GNB5 (G protein subunit beta 5): Guanine nucleotide-binding protein subunit beta-5
- GNG12 (G protein subunit gamma 12): Guanine nucleotide-binding protein G(I)/G(S)/G(O) subunit gamma-12

Complex: Heterotrimeric G protein complex (GNAS-L, GNB5, GNG12)
GNAS is alternatively spliced, the variant in this complex is GNAS-L.
Synonyms: GNAS-L-GNB5-GNG12 complex; G protein alpha-beta-gamma trimer; G-protein alpha(s)-L-beta5-gamma12 complex
Functions: heterotrimeric G-protein complex; signal transduction; regulation of G protein-coupled receptor signaling pathway
